Nitric Oxide
Cyprinus carpio, Comparative Toxicogenomics Database, MeSH D009569

Effects on cell and tissue processes:
- [bisphenol A affects nitric oxide metabolic process] which results in decreased abundance of Nitric Oxide, in Brain (PMID 39244053)
- [[Amitriptyline co-treated with Fluoxetine co-treated with Mianserin] results in decreased positive regulation of nitric-oxide synthase activity] which results in decreased abundance of Nitric Oxide, in Macrophages, Cells, Cultured (PMID 28263824)
